Causal activity model. Organism: Homo sapiens.

1. SUMO ligase activity, enabled by PIAS4 [PMID 35013556]
   input: PARP1 [PMID 35013556]
   part of: negative regulation of protein localization to chromatin [PMID 35013556]
   directly positively regulates (+) step 2 (RNF4 SUMO polymer binding) [PMID 35013556]

2. SUMO polymer binding, enabled by RNF4 [PMID 35013556]
   input: PARP1 [PMID 35013556]
   part of: negative regulation of protein localization to chromatin [PMID 35013556]
   directly positively regulates (+) step 3 (RNF4 ubiquitin protein ligase activity) [PMID 35013556]

3. ubiquitin protein ligase activity, enabled by RNF4 [PMID 35013556]
   input: PARP1 [PMID 35013556]
   part of: negative regulation of protein localization to chromatin [PMID 35013556]
   directly positively regulates (+) step 4 (VCP ubiquitin-modified protein reader activity)

4. ubiquitin-modified protein reader activity, enabled by VCP [PMID 35013556]
   input: PARP1 [PMID 35013556]
   part of: negative regulation of protein localization to chromatin [PMID 35013556]
   directly negatively regulates (-) step 5 (PARP1 chromatin binding) [PMID 35013556]

5. chromatin binding, enabled by PARP1 [PMID 35013556]
   occurs in: chromatin [PMID 35013556]
   part of: DNA damage response [PMID 35013556]

Gene products: PARP1, PIAS4, RNF4, VCP

Model: Extraction of PARP1 trapped to chromatin by VCP/p97 following sumoylation by PIAS4 and ubiquitination by RNF4 (Human)